ZNF562 (Homo sapiens): relations recorded in Comparative Toxicogenomics Database
This database curates links between chemicals and genes. Its gene-to-gene pairs are inferred by rule, often only because both genes are linked to the same chemical, so the cited papers may not show a direct effect.

ZNF562 has its expression controlled by INS [PMID 28628672].
ZNF562 is affected by 3-isobutyl-1-methyl-7H-xanthine [PMID 28628672]; Arsenic [PMID 25304211]; Resveratrol [PMID 23557933]; Silver [PMID 26014281]; Vitamin E [PMID 19244175]; acrolein [PMID 32699268, 32845096]; aflatoxin B1 [PMID 21641981]; alpha-pinene [PMID 32699268]; atrazine [PMID 22378314]; belinostat [PMID 27188386]; bisphenol A [PMID 28628672]; cisplatin [PMID 27392435]; cobalt dichloride [PMID 19376846]; copper(II) sulfate [PMID 19549813]; cyclosporin A [PMID 25562108]; dexamethasone [PMID 28628672]; doxorubicin [PMID 29803840]; indometacin [PMID 28628672]; ozone [PMID 32699268, 32845096, 35430440]; sodium arsenite [PMID 29319823]; sunitinib [PMID 31533062]; temozolomide [PMID 31758290]; testosterone [PMID 33359661]; testosterone enanthate [PMID 17440010]; trichostatin A [PMID 28542535].
ZNF562 is affected by urethane [PMID 28818685]; volatile organic compound [PMID 32699268].